Regulog: AgaR - Enterobacteriales
Species: Enterobacteriales
Database: RegPrecise 3
Biological process: N-acetylgalactosamine utilization
Effector: N-acetylgalactosamine-6-phosphate; Galactosamine-6-phosphate
Regulator family: DeoR
Regulator type: Transcription factor
Regulation mode: repressor
Genomes: Citrobacter koseri ATCC BAA-895 (9 genes); Enterobacter sp. 638 (12 genes); Escherichia coli str. K-12 substr. MG1655 (9 genes)
Most common sites: GAAATGAAACGAAAG, CTTTCGTTTCATTTC, CTTTCGTTTTATTTT, TTTTCGTTTTATTTC, CTTTCATTATGTTTC, CTTTCTTTTTCTTTC

Regulated gene orthologs, most conserved first:
- agaR (Transcriptional repressor of N-acetylgalactosamine utilization, DeoR family): 3 of 3 genomes (CKO_04529, Ent638_3571, b3131)
- agaS (Galactosamine-6-phosphate isomerase (EC 5.3.1.-)): 3 of 3 genomes (CKO_04536, Ent638_3577, b3136)
- agaY (Tagatose-1,6-bisphosphate aldolase (EC 4.1.2.-)): 3 of 3 genomes (CKO_04537, Ent638_3578, b3137)
- agaZ (Tagatose-6-phosphate kinase (EC 2.7.1.144)): 3 of 3 genomes (CKO_04530, Ent638_3572, b3132)
- agaV (PTS system, N-acetylgalactosamine-specific IIB component (EC 2.7.1.69)): 3 of 3 genomes (CKO_04531, Ent638_3573, b3133)
- agaW (PTS system, N-acetylgalactosamine-specific IIC component (EC 2.7.1.69)): 2 of 3 genomes (CKO_04532, Ent638_3574)
- agaE (PTS system, N-acetylgalactosamine-specific IID component (EC 2.7.1.69)): 2 of 3 genomes (CKO_04533, Ent638_3575)
- agaF (PTS system, N-acetylgalactosamine- and galactosamine-specific IIA component (EC 2.7.1.69)): 2 of 3 genomes (CKO_04534, Ent638_3576)
- agaB (PTS system, galactosamine-specific IIB component (EC 2.7.1.69)): 2 of 3 genomes (Ent638_3579, b3138)
- agaC (PTS system, galactosamine-specific IIC component (EC 2.7.1.69)): 2 of 3 genomes (Ent638_3580, b3139)
- agaD (PTS system, galactosamine-specific IID component (EC 2.7.1.69)): 2 of 3 genomes (Ent638_3581, b3140)
- agaI (Galactosamine-6-phosphate isomerase (EC 5.3.1.-)): 2 of 3 genomes (Ent638_3582, b3141)
- agaA (N-acetylgalactosamine-6-phosphate deacetylase (EC 3.5.1.25)): 1 of 3 genomes (CKO_04535)
